Organism: Escherichia coli (strain K12)

Sub-pathway: glycine from L-threonine
Step 1 of 2: L-threonine 3-dehydrogenase, gene tdh (b3616), UniProt P07913, EC 1.1.1.103
  L-threonine + NAD(+) = (2S)-2-amino-3-oxobutanoate + NADH + H(+) [RHEA:13161] PMID:6780553
  Cofactors: Zn(2+), Co(2+), Cd(2+)
  Regulation: Is totally inhibited by EDTA in vitro.
  Location: Cytoplasm
  Evidence for the pathway: by sequence model
Step 1 of 2: Probable L-threonine dehydrogenase, gene yiaY (b3589), UniProt P37686, EC 1.1.1.1, 1.1.1.103
  L-threonine + NAD(+) = (2S)-2-amino-3-oxobutanoate + NADH + H(+) [RHEA:13161] PMID:24651643
  a primary alcohol + NAD(+) = an aldehyde + NADH + H(+) [RHEA:10736] PMID:24651643
  a secondary alcohol + NAD(+) = a ketone + NADH + H(+) [RHEA:10740]
  butan-1-ol + NAD(+) = butanal + NADH + H(+) [RHEA:33199] PMID:24651643
  Cofactors: a divalent metal cation
  Regulation: Loss of enzyme activity and secondary structure after dialysis in the presence of EDTA.
  Evidence for the pathway: curator inference (PMID:24651643)
Step 2 of 2: 2-amino-3-ketobutyrate coenzyme A ligase, gene kbl (b3617), UniProt P0AB77, EC 2.3.1.29
  glycine + acetyl-CoA = (2S)-2-amino-3-oxobutanoate + CoA [RHEA:20736] PMID:2104756
  Cofactors: pyridoxal 5'-phosphate
  Evidence for the pathway: by sequence model

Pathway: L-threonine degradation via oxydo-reductase pathway (amino-acid degradation) in Escherichia coli (strain K12).
